Helicase IV (helD, b0962, UniProt P15038); also called 75 kDa helicase

Organism: Escherichia coli K-12 MG1655
EC: 5.6.2.4
Location: Cytoplasmic
General function: Replication, recombination and repair
Specific function: Helicase IV catalyzes the unwinding of duplex DNA in the 3' to 5' direction with respect to the bound single strand in a reaction that is dependent upon the hydrolysis of ATP

Reactions
ADP + Phosphate + 4 Hydrogen ion + Heme + Nickel(2+) + Iron chelate + Taurine + Molybdate + Magnesium + Fe3+ + Potassium + Polyamine + vitamin B12 + Sulfate + glycerol-3-phosphate + Phosphonate + D-Maltose <=> Adenosine triphosphate + 3 Hydrogen ion + Water (R00086; PMID 21988831)

Metabolites
Adenosine triphosphate; ADP; Inorganic phosphate; Water

Gene Ontology
Component: cell part; membrane
Function: adenyl nucleotide binding; adenyl ribonucleotide binding; ATP binding; ATP-dependent DNA helicase activity; binding; catalytic activity; DNA binding; DNA helicase activity; helicase activity; hydrolase activity; hydrolase activity, acting on acid anhydrides; hydrolase activity, acting on acid anhydrides, in phosphorus-containing anhydrides; kinase activity; nucleic acid binding; nucleoside binding; nucleoside-triphosphatase activity; protein histidine kinase activity; protein kinase activity; purine nucleoside binding; pyrophosphatase activity; transferase activity; transferase activity, transferring phosphorus-containing groups; two-component sensor activity
Process: biological regulation; cellular macromolecule metabolic process; DNA metabolic process; DNA repair; macromolecule metabolic process; metabolic process; regulation of biological process; regulation of cellular process; signal transduction

References
PMID 9278503, PMID 16738553, PMID 8905232, PMID 2542273